Reaction: L-proline [side 1] + Na(+) [side 1] + L-ornithine [side 2] = L-proline [side 2] + Na(+) [side 2] + L-ornithine [side 1]
Mass and charge balanced. Transport between compartments.
Compounds:
- L-proline (MNXM114; chebi:60039), C5H9NO2, charge 0, SMILES O=C([O-])[C@@H]1CCC[NH2+]1
- Na(+) (MNXM27; chebi:29101), Na, charge 1, SMILES [Na+]
- L-ornithine (MNXM741175; chebi:46911), C5H13N2O2, charge 1, SMILES [NH3+]CCC[C@H]([NH3+])C(=O)[O-]

The same reaction in each source database:
- BiGG: Sodium [cytosol] + L-Proline [cytosol] + Ornithine [extracellular] = Ornithine [cytosol] + Sodium [extracellular] + L-Proline [extracellular]
- VMH: Sodium [extracellular] + Ornithine [cytosol] + L-proline [extracellular] => Sodium [cytosol] + Ornithine [extracellular] + L-proline [cytosol]

Names: Y+LAT2 Utilized transport

Source identifiers: BiGG r1964, VMH r1964
MetaNetX MNXR105875
